Organism: Homo sapiens

Regulation collected from pathway and interaction resources:
- MAP3K3 (Mitogen-activated protein kinase kinase kinase 3) acts on [this gene product] [PhosphoPoint, SPIKE; PMID 14743216, 17145710]
- Signalling regulators without a cited paper, each activates [this gene product]: YY1 [Wang]
- YY1 (Transcriptional repressor protein YY1) induces transcription of [this gene product] [ExTRI, NTNU.Curated, TFactS, TRRUST, DoRothEA confidence A; PMID 15782117, 17510411, 21345358]
- AR (Androgen receptor) regulates transcription of [this gene product] [HTRIdb; PMID 20610535]
- E2F4 (Transcription factor E2F4) regulates transcription of [this gene product] [HTRIdb; PMID 17531812]
- FOSB (Protein FosB) induces transcription of [this gene product] [HTRI, HTRIdb, DoRothEA confidence D; PMID 17510411]
- FOSB+JUN complex induces transcription of [this gene product] [ExTRI, HTRI, NTNU.Curated; PMID 17510411]
- FOSB+JUNB complex induces transcription of [this gene product] [ExTRI, HTRI, NTNU.Curated; PMID 17510411]
- FOSB+JUND complex induces transcription of [this gene product] [ExTRI, HTRI, NTNU.Curated; PMID 17510411]
- FOSL1+JUN complex induces transcription of [this gene product] [ExTRI, HTRI, NTNU.Curated; PMID 17510411]
- FOSL1+JUNB complex induces transcription of [this gene product] [ExTRI, HTRI, NTNU.Curated; PMID 17510411]
- FOSL1+JUND complex induces transcription of [this gene product] [ExTRI, HTRI, NTNU.Curated; PMID 17510411]
- FOSL2+JUN complex induces transcription of [this gene product] [ExTRI, HTRI, NTNU.Curated; PMID 17510411]
- FOSL2+JUNB complex induces transcription of [this gene product] [ExTRI, HTRI, NTNU.Curated; PMID 17510411]
- FOSL2+JUND complex induces transcription of [this gene product] [ExTRI, HTRI, NTNU.Curated; PMID 17510411]
- FOS+JUN complex induces transcription of [this gene product] [ExTRI, HTRI, NTNU.Curated; PMID 17510411]
- FOS+JUNB complex induces transcription of [this gene product] [ExTRI, HTRI, NTNU.Curated; PMID 17510411]
- FOS+JUND complex induces transcription of [this gene product] [ExTRI, HTRI, NTNU.Curated; PMID 17510411]
- JUN complex induces transcription of [this gene product] [ExTRI, HTRI, NTNU.Curated; PMID 17510411]
- JUN (Transcription factor Jun) induces transcription of [this gene product] [NTNU.Curated; PMID 17510411]
- JUNB complex induces transcription of [this gene product] [ExTRI, HTRI, NTNU.Curated; PMID 17510411]
- JUNB (Transcription factor JunB) induces transcription of [this gene product] [HTRI, HTRIdb, DoRothEA confidence D; PMID 17510411]
- JUNB+JUND complex induces transcription of [this gene product] [ExTRI, HTRI, NTNU.Curated; PMID 17510411]
- JUND complex induces transcription of [this gene product] [ExTRI, HTRI, NTNU.Curated; PMID 17510411]
- JUND (Transcription factor JunD) induces transcription of [this gene product] [HTRI, HTRIdb, DoRothEA confidence D; PMID 17510411]
- JUN+JUNB complex induces transcription of [this gene product] [ExTRI, HTRI, NTNU.Curated; PMID 17510411]
- JUN+JUND complex induces transcription of [this gene product] [ExTRI, HTRI, NTNU.Curated; PMID 17510411]

Intercellular roles and location: intracellular, plasma membrane

Target: DNAJB4
Identifier: Q9UDY4
Protein name: DnaJ homolog subfamily B member 4